Organism: Homo sapiens
Source: TRRUST v2
Content: regulatory links found by sentence-based text mining and checked by hand

Activated targets (4):
- MC2R (melanocortin 2 receptor): PMID 12530626
- CYP11A1 (cytochrome P450 family 11 subfamily A member 1): PMID 19477906
- SULT2A1 (sulfotransferase family 2A member 1): PMID 15388788, 15878968
- AMH (anti-Mullerian hormone): PMID 11097782, 9774680

Repressed targets (1):
- TCERG1 (transcription elongation regulator 1): PMID 11604498

Targets, direction not stated (7):
- HSD3B2 (hydroxy-delta-5-steroid dehydrogenase, 3 beta- and steroid delta-isomerase 2): PMID 23874725
- LHB (luteinizing hormone subunit beta): PMID 19106114
- NR0B1 (nuclear receptor subfamily 0 group B member 1): PMID 11923472, 9232190
- SF3B1 (splicing factor 3b subunit 1): PMID 16376933
- SOX9 (SRY-box transcription factor 9): PMID 21412441
- STAR (steroidogenic acute regulatory protein): PMID 19001523
- U2AF2 (U2 small nuclear RNA auxiliary factor 2): PMID 10606272, 16376933

Transcription factor: SF1 (splicing factor 1)
